Pathway figure: Cytokine and hormone signaling through JAK-STAT pathways
Paper: Human β-Cell Proliferation and Intracellular Signaling: Part 3. Andrew F. Stewart, et al. Diabetes. 2015 Jun;64(6):1872-1885. PMC4439562, F1
Text mining of the figure suggests these Homo sapiens genes: PRLR, GRB2, JAK2, SH2B1, IRS2, FOXM1, BCL6, TPH1, PRL

Caption: Cytokine and hormone signaling through JAK-STAT pathways. In the canonical JAK-STAT signaling cascade, there are four JAKs, 1–3 and TYK2, seven STATs, 1, 2, 3, 4, 5a, 5b, and 6, as well as multiple inhibitors or SOCS1–7, CISH, as well as PIAS. In this complex multimember pathway, cell-type specificity is dictated by which family members are present, and which ones are preferred to others. A: Rodent β-cells. For example, as illustrated for prolactin in rodent β-cells on the left side of the figure showing canonical JAK-STAT signaling, prolactin or placental lactogens bind the dimeric PRLR. PRLR preferentially couples to JAK2, which phosphorylates/activates STAT5a/b. Phosphorylated STAT5a/b dimers then transit to the nucleus and bind to promoters of relevant genes such as cyclin D2 to drive proliferation. Rodent β-cells also contain the dimeric GHR and EPO receptor, which presumably acts via a similar mechanism(s). On the right half of the figure, examples of noncanonical signaling via the PRLR or GHR are illustrated. The major point here is that in addition to activating canonical pathways, cytokines and hormones can also engage MAPK and PI3K signaling pathways discussed in more detail in other figures. B: Human β-cells. Much less is known regarding human β-cell PRL and EPO signaling. PRL and PL fail to activate adult human β-cell proliferation, for reasons that remain unclear. JAK2 and STATs 5a and b are present, as is menin. Several SOCS members, CISH, and PIAS1 are present in human β-cells. Other components of the system present in rodent β-cells, including inhibitors of JAK-STAT signaling, such as SOCS, CISH, and PIAS1, have not been studied. Gray lines are molecules and pathways that are known to exist in rodents but are unknown in human β-cells.
